Curated chemical-gene interactions, Comparative Toxicogenomics Database (part 6 of 6)
Organism: Ovis aries

- [[the compound co-treated with Pantothenic Acid co-treated with INS protein co-treated with Dexamethasone co-treated with 1-Methyl-3-isobutylxanthine co-treated with Rosiglitazone] results in increased susceptibility to bisphenol A] which results in decreased expression of TJP2 mRNA (PMID 35504463)
- [[the compound co-treated with Pantothenic Acid co-treated with INS protein co-treated with Dexamethasone co-treated with 1-Methyl-3-isobutylxanthine co-treated with Rosiglitazone] results in increased susceptibility to bisphenol A] which results in decreased expression of TLR1 mRNA (PMID 35504463)
- [[the compound co-treated with Pantothenic Acid co-treated with INS protein co-treated with Dexamethasone co-treated with 1-Methyl-3-isobutylxanthine co-treated with Rosiglitazone] results in increased susceptibility to bisphenol A] which results in decreased expression of TM6SF1 mRNA (PMID 35504463)
- [[the compound co-treated with Pantothenic Acid co-treated with INS protein co-treated with Dexamethasone co-treated with 1-Methyl-3-isobutylxanthine co-treated with Rosiglitazone] results in increased susceptibility to bisphenol A] which results in decreased expression of TMCC3 mRNA (PMID 35504463)
- [[the compound co-treated with Pantothenic Acid co-treated with INS protein co-treated with Dexamethasone co-treated with 1-Methyl-3-isobutylxanthine co-treated with Rosiglitazone] results in increased susceptibility to bisphenol A] which results in decreased expression of TMEM108 mRNA (PMID 35504463)
- [[the compound co-treated with Pantothenic Acid co-treated with INS protein co-treated with Dexamethasone co-treated with 1-Methyl-3-isobutylxanthine co-treated with Rosiglitazone] results in increased susceptibility to bisphenol A] which results in decreased expression of TMEM119 mRNA (PMID 35504463)
- [[the compound co-treated with Pantothenic Acid co-treated with INS protein co-treated with Dexamethasone co-treated with 1-Methyl-3-isobutylxanthine co-treated with Rosiglitazone] results in increased susceptibility to bisphenol A] which results in decreased expression of TMEM47 mRNA (PMID 35504463)
- [[the compound co-treated with Pantothenic Acid co-treated with INS protein co-treated with Dexamethasone co-treated with 1-Methyl-3-isobutylxanthine co-treated with Rosiglitazone] results in increased susceptibility to bisphenol A] which results in decreased expression of TMPRSS11D mRNA (PMID 35504463)
- [[the compound co-treated with Pantothenic Acid co-treated with INS protein co-treated with Dexamethasone co-treated with 1-Methyl-3-isobutylxanthine co-treated with Rosiglitazone] results in increased susceptibility to bisphenol A] which results in decreased expression of TMTC1 mRNA (PMID 35504463)
- [[the compound co-treated with Pantothenic Acid co-treated with INS protein co-treated with Dexamethasone co-treated with 1-Methyl-3-isobutylxanthine co-treated with Rosiglitazone] results in increased susceptibility to bisphenol A] which results in decreased expression of TMTC2 mRNA (PMID 35504463)
- [[the compound co-treated with Pantothenic Acid co-treated with INS protein co-treated with Dexamethasone co-treated with 1-Methyl-3-isobutylxanthine co-treated with Rosiglitazone] results in increased susceptibility to bisphenol A] which results in decreased expression of TNC mRNA (PMID 35504463)
- [[the compound co-treated with Pantothenic Acid co-treated with INS protein co-treated with Dexamethasone co-treated with 1-Methyl-3-isobutylxanthine co-treated with Rosiglitazone] results in increased susceptibility to bisphenol A] which results in decreased expression of TNFSF15 mRNA (PMID 35504463)
- [[the compound co-treated with Pantothenic Acid co-treated with INS protein co-treated with Dexamethasone co-treated with 1-Methyl-3-isobutylxanthine co-treated with Rosiglitazone] results in increased susceptibility to bisphenol A] which results in decreased expression of TNIK mRNA (PMID 35504463)
- [[the compound co-treated with Pantothenic Acid co-treated with INS protein co-treated with Dexamethasone co-treated with 1-Methyl-3-isobutylxanthine co-treated with Rosiglitazone] results in increased susceptibility to bisphenol A] which results in decreased expression of TNRC6B mRNA (PMID 35504463)
- [[the compound co-treated with Pantothenic Acid co-treated with INS protein co-treated with Dexamethasone co-treated with 1-Methyl-3-isobutylxanthine co-treated with Rosiglitazone] results in increased susceptibility to bisphenol A] which results in decreased expression of TRAF5 mRNA (PMID 35504463)
- [[the compound co-treated with Pantothenic Acid co-treated with INS protein co-treated with Dexamethasone co-treated with 1-Methyl-3-isobutylxanthine co-treated with Rosiglitazone] results in increased susceptibility to bisphenol A] which results in decreased expression of TRHDE mRNA (PMID 35504463)
- [[the compound co-treated with Pantothenic Acid co-treated with INS protein co-treated with Dexamethasone co-treated with 1-Methyl-3-isobutylxanthine co-treated with Rosiglitazone] results in increased susceptibility to bisphenol A] which results in decreased expression of TRH mRNA (PMID 35504463)
- [[the compound co-treated with Pantothenic Acid co-treated with INS protein co-treated with Dexamethasone co-treated with 1-Methyl-3-isobutylxanthine co-treated with Rosiglitazone] results in increased susceptibility to bisphenol A] which results in decreased expression of TRIOBP mRNA (PMID 35504463)
- [[the compound co-treated with Pantothenic Acid co-treated with INS protein co-treated with Dexamethasone co-treated with 1-Methyl-3-isobutylxanthine co-treated with Rosiglitazone] results in increased susceptibility to bisphenol A] which results in decreased expression of TRPM3 mRNA (PMID 35504463)
- [[the compound co-treated with Pantothenic Acid co-treated with INS protein co-treated with Dexamethasone co-treated with 1-Methyl-3-isobutylxanthine co-treated with Rosiglitazone] results in increased susceptibility to bisphenol A] which results in decreased expression of TRPS1 mRNA (PMID 35504463)
- [[the compound co-treated with Pantothenic Acid co-treated with INS protein co-treated with Dexamethasone co-treated with 1-Methyl-3-isobutylxanthine co-treated with Rosiglitazone] results in increased susceptibility to bisphenol A] which results in decreased expression of TRPV4 mRNA (PMID 35504463)
- [[the compound co-treated with Pantothenic Acid co-treated with INS protein co-treated with Dexamethasone co-treated with 1-Methyl-3-isobutylxanthine co-treated with Rosiglitazone] results in increased susceptibility to bisphenol A] which results in decreased expression of TSHZ2 mRNA (PMID 35504463)
- [[the compound co-treated with Pantothenic Acid co-treated with INS protein co-treated with Dexamethasone co-treated with 1-Methyl-3-isobutylxanthine co-treated with Rosiglitazone] results in increased susceptibility to bisphenol A] which results in decreased expression of TSPAN15 mRNA (PMID 35504463)
- [[the compound co-treated with Pantothenic Acid co-treated with INS protein co-treated with Dexamethasone co-treated with 1-Methyl-3-isobutylxanthine co-treated with Rosiglitazone] results in increased susceptibility to bisphenol A] which results in decreased expression of TTBK2 mRNA (PMID 35504463)
- [[the compound co-treated with Pantothenic Acid co-treated with INS protein co-treated with Dexamethasone co-treated with 1-Methyl-3-isobutylxanthine co-treated with Rosiglitazone] results in increased susceptibility to bisphenol A] which results in decreased expression of TTC39B mRNA (PMID 35504463)
- [[the compound co-treated with Pantothenic Acid co-treated with INS protein co-treated with Dexamethasone co-treated with 1-Methyl-3-isobutylxanthine co-treated with Rosiglitazone] results in increased susceptibility to bisphenol A] which results in decreased expression of TTLL7 mRNA (PMID 35504463)
- [[the compound co-treated with Pantothenic Acid co-treated with INS protein co-treated with Dexamethasone co-treated with 1-Methyl-3-isobutylxanthine co-treated with Rosiglitazone] results in increased susceptibility to bisphenol A] which results in decreased expression of TUB mRNA (PMID 35504463)
- [[the compound co-treated with Pantothenic Acid co-treated with INS protein co-treated with Dexamethasone co-treated with 1-Methyl-3-isobutylxanthine co-treated with Rosiglitazone] results in increased susceptibility to bisphenol A] which results in decreased expression of UBN2 mRNA (PMID 35504463)
- [[the compound co-treated with Pantothenic Acid co-treated with INS protein co-treated with Dexamethasone co-treated with 1-Methyl-3-isobutylxanthine co-treated with Rosiglitazone] results in increased susceptibility to bisphenol A] which results in decreased expression of UBXN7 mRNA (PMID 35504463)
- [[the compound co-treated with Pantothenic Acid co-treated with INS protein co-treated with Dexamethasone co-treated with 1-Methyl-3-isobutylxanthine co-treated with Rosiglitazone] results in increased susceptibility to bisphenol A] which results in decreased expression of UCP2 mRNA (PMID 35504463)
- [[the compound co-treated with Pantothenic Acid co-treated with INS protein co-treated with Dexamethasone co-treated with 1-Methyl-3-isobutylxanthine co-treated with Rosiglitazone] results in increased susceptibility to bisphenol A] which results in decreased expression of UHMK1 mRNA (PMID 35504463)
- [[the compound co-treated with Pantothenic Acid co-treated with INS protein co-treated with Dexamethasone co-treated with 1-Methyl-3-isobutylxanthine co-treated with Rosiglitazone] results in increased susceptibility to bisphenol A] which results in decreased expression of USF3 mRNA (PMID 35504463)
- [[the compound co-treated with Pantothenic Acid co-treated with INS protein co-treated with Dexamethasone co-treated with 1-Methyl-3-isobutylxanthine co-treated with Rosiglitazone] results in increased susceptibility to bisphenol A] which results in decreased expression of USP37 mRNA (PMID 35504463)
- [[the compound co-treated with Pantothenic Acid co-treated with INS protein co-treated with Dexamethasone co-treated with 1-Methyl-3-isobutylxanthine co-treated with Rosiglitazone] results in increased susceptibility to bisphenol A] which results in decreased expression of USP45 mRNA (PMID 35504463)
- [[the compound co-treated with Pantothenic Acid co-treated with INS protein co-treated with Dexamethasone co-treated with 1-Methyl-3-isobutylxanthine co-treated with Rosiglitazone] results in increased susceptibility to bisphenol A] which results in decreased expression of UTRN mRNA (PMID 35504463)
- [[the compound co-treated with Pantothenic Acid co-treated with INS protein co-treated with Dexamethasone co-treated with 1-Methyl-3-isobutylxanthine co-treated with Rosiglitazone] results in increased susceptibility to bisphenol A] which results in decreased expression of VAV3 mRNA (PMID 35504463)
- [[the compound co-treated with Pantothenic Acid co-treated with INS protein co-treated with Dexamethasone co-treated with 1-Methyl-3-isobutylxanthine co-treated with Rosiglitazone] results in increased susceptibility to bisphenol A] which results in decreased expression of VEPH1 mRNA (PMID 35504463)
- [[the compound co-treated with Pantothenic Acid co-treated with INS protein co-treated with Dexamethasone co-treated with 1-Methyl-3-isobutylxanthine co-treated with Rosiglitazone] results in increased susceptibility to bisphenol A] which results in decreased expression of VGLL4 mRNA (PMID 35504463)
- [[the compound co-treated with Pantothenic Acid co-treated with INS protein co-treated with Dexamethasone co-treated with 1-Methyl-3-isobutylxanthine co-treated with Rosiglitazone] results in increased susceptibility to bisphenol A] which results in decreased expression of VLDLR mRNA (PMID 35504463)
- [[the compound co-treated with Pantothenic Acid co-treated with INS protein co-treated with Dexamethasone co-treated with 1-Methyl-3-isobutylxanthine co-treated with Rosiglitazone] results in increased susceptibility to bisphenol A] which results in decreased expression of WDFY3 mRNA (PMID 35504463)
- [[the compound co-treated with Pantothenic Acid co-treated with INS protein co-treated with Dexamethasone co-treated with 1-Methyl-3-isobutylxanthine co-treated with Rosiglitazone] results in increased susceptibility to bisphenol A] which results in decreased expression of WDR90 mRNA (PMID 35504463)
- [[the compound co-treated with Pantothenic Acid co-treated with INS protein co-treated with Dexamethasone co-treated with 1-Methyl-3-isobutylxanthine co-treated with Rosiglitazone] results in increased susceptibility to bisphenol A] which results in decreased expression of WFS1 mRNA (PMID 35504463)
- [[the compound co-treated with Pantothenic Acid co-treated with INS protein co-treated with Dexamethasone co-treated with 1-Methyl-3-isobutylxanthine co-treated with Rosiglitazone] results in increased susceptibility to bisphenol A] which results in decreased expression of WIPF2 mRNA (PMID 35504463)
- [[the compound co-treated with Pantothenic Acid co-treated with INS protein co-treated with Dexamethasone co-treated with 1-Methyl-3-isobutylxanthine co-treated with Rosiglitazone] results in increased susceptibility to bisphenol A] which results in decreased expression of WSCD2 mRNA (PMID 35504463)
- [[the compound co-treated with Pantothenic Acid co-treated with INS protein co-treated with Dexamethasone co-treated with 1-Methyl-3-isobutylxanthine co-treated with Rosiglitazone] results in increased susceptibility to bisphenol A] which results in decreased expression of WWC1 mRNA (PMID 35504463)
- [[the compound co-treated with Pantothenic Acid co-treated with INS protein co-treated with Dexamethasone co-treated with 1-Methyl-3-isobutylxanthine co-treated with Rosiglitazone] results in increased susceptibility to bisphenol A] which results in decreased expression of WWC2 mRNA (PMID 35504463)
- [[the compound co-treated with Pantothenic Acid co-treated with INS protein co-treated with Dexamethasone co-treated with 1-Methyl-3-isobutylxanthine co-treated with Rosiglitazone] results in increased susceptibility to bisphenol A] which results in decreased expression of XRN1 mRNA (PMID 35504463)
- [[the compound co-treated with Pantothenic Acid co-treated with INS protein co-treated with Dexamethasone co-treated with 1-Methyl-3-isobutylxanthine co-treated with Rosiglitazone] results in increased susceptibility to bisphenol A] which results in decreased expression of YPEL2 mRNA (PMID 35504463)
- [[the compound co-treated with Pantothenic Acid co-treated with INS protein co-treated with Dexamethasone co-treated with 1-Methyl-3-isobutylxanthine co-treated with Rosiglitazone] results in increased susceptibility to bisphenol A] which results in decreased expression of ZBED6 mRNA (PMID 35504463)
- [[the compound co-treated with Pantothenic Acid co-treated with INS protein co-treated with Dexamethasone co-treated with 1-Methyl-3-isobutylxanthine co-treated with Rosiglitazone] results in increased susceptibility to bisphenol A] which results in decreased expression of ZBTB18 mRNA (PMID 35504463)
- [[the compound co-treated with Pantothenic Acid co-treated with INS protein co-treated with Dexamethasone co-treated with 1-Methyl-3-isobutylxanthine co-treated with Rosiglitazone] results in increased susceptibility to bisphenol A] which results in decreased expression of ZBTB37 mRNA (PMID 35504463)
- [[the compound co-treated with Pantothenic Acid co-treated with INS protein co-treated with Dexamethasone co-treated with 1-Methyl-3-isobutylxanthine co-treated with Rosiglitazone] results in increased susceptibility to bisphenol A] which results in decreased expression of ZBTB41 mRNA (PMID 35504463)
- [[the compound co-treated with Pantothenic Acid co-treated with INS protein co-treated with Dexamethasone co-treated with 1-Methyl-3-isobutylxanthine co-treated with Rosiglitazone] results in increased susceptibility to bisphenol A] which results in decreased expression of ZBTB43 mRNA (PMID 35504463)
- [[the compound co-treated with Pantothenic Acid co-treated with INS protein co-treated with Dexamethasone co-treated with 1-Methyl-3-isobutylxanthine co-treated with Rosiglitazone] results in increased susceptibility to bisphenol A] which results in decreased expression of ZDHHC23 mRNA (PMID 35504463)
- [[the compound co-treated with Pantothenic Acid co-treated with INS protein co-treated with Dexamethasone co-treated with 1-Methyl-3-isobutylxanthine co-treated with Rosiglitazone] results in increased susceptibility to bisphenol A] which results in decreased expression of ZKSCAN1 mRNA (PMID 35504463)
- [[the compound co-treated with Pantothenic Acid co-treated with INS protein co-treated with Dexamethasone co-treated with 1-Methyl-3-isobutylxanthine co-treated with Rosiglitazone] results in increased susceptibility to bisphenol A] which results in decreased expression of ZKSCAN8 mRNA (PMID 35504463)
- [[the compound co-treated with Pantothenic Acid co-treated with INS protein co-treated with Dexamethasone co-treated with 1-Methyl-3-isobutylxanthine co-treated with Rosiglitazone] results in increased susceptibility to bisphenol A] which results in decreased expression of ZMYND10 mRNA (PMID 35504463)
- [[the compound co-treated with Pantothenic Acid co-treated with INS protein co-treated with Dexamethasone co-treated with 1-Methyl-3-isobutylxanthine co-treated with Rosiglitazone] results in increased susceptibility to bisphenol A] which results in decreased expression of ZNF175 mRNA (PMID 35504463)
- [[the compound co-treated with Pantothenic Acid co-treated with INS protein co-treated with Dexamethasone co-treated with 1-Methyl-3-isobutylxanthine co-treated with Rosiglitazone] results in increased susceptibility to bisphenol A] which results in decreased expression of ZNF395 mRNA (PMID 35504463)
- [[the compound co-treated with Pantothenic Acid co-treated with INS protein co-treated with Dexamethasone co-treated with 1-Methyl-3-isobutylxanthine co-treated with Rosiglitazone] results in increased susceptibility to bisphenol A] which results in decreased expression of ZSCAN20 mRNA (PMID 35504463)
- [[the compound co-treated with Pantothenic Acid co-treated with INS protein co-treated with Dexamethasone co-treated with 1-Methyl-3-isobutylxanthine co-treated with Rosiglitazone] results in increased susceptibility to bisphenol A] which results in increased expression of KCNMA1 mRNA (PMID 35504463)
- [[the compound co-treated with Pantothenic Acid co-treated with INS protein co-treated with Dexamethasone co-treated with 1-Methyl-3-isobutylxanthine co-treated with Rosiglitazone] results in increased susceptibility to bisphenol A] which results in increased expression of KLB mRNA (PMID 35504463)
- [[the compound co-treated with Pantothenic Acid co-treated with INS protein co-treated with Dexamethasone co-treated with 1-Methyl-3-isobutylxanthine co-treated with Rosiglitazone] results in increased susceptibility to bisphenol A] which results in increased expression of LPIN1 mRNA (PMID 35504463)
- [[the compound co-treated with Pantothenic Acid co-treated with INS protein co-treated with Dexamethasone co-treated with 1-Methyl-3-isobutylxanthine co-treated with Rosiglitazone] results in increased susceptibility to bisphenol A] which results in increased expression of MST1R mRNA (PMID 35504463)
- [[the compound co-treated with Pantothenic Acid co-treated with INS protein co-treated with Dexamethasone co-treated with 1-Methyl-3-isobutylxanthine co-treated with Rosiglitazone] results in increased susceptibility to bisphenol A] which results in increased expression of MTHFR mRNA (PMID 35504463)
- [[the compound co-treated with Pantothenic Acid co-treated with INS protein co-treated with Dexamethasone co-treated with 1-Methyl-3-isobutylxanthine co-treated with Rosiglitazone] results in increased susceptibility to bisphenol A] which results in increased expression of PDE3B mRNA (PMID 35504463)
- [[the compound co-treated with Pantothenic Acid co-treated with INS protein co-treated with Dexamethasone co-treated with 1-Methyl-3-isobutylxanthine co-treated with Rosiglitazone] results in increased susceptibility to bisphenol A] which results in increased expression of PDZD2 mRNA (PMID 35504463)
- [[the compound co-treated with Pantothenic Acid co-treated with INS protein co-treated with Dexamethasone co-treated with 1-Methyl-3-isobutylxanthine co-treated with Rosiglitazone] results in increased susceptibility to bisphenol A] which results in increased expression of PPP1R1B mRNA (PMID 35504463)
- [[the compound co-treated with Pantothenic Acid co-treated with INS protein co-treated with Dexamethasone co-treated with 1-Methyl-3-isobutylxanthine co-treated with Rosiglitazone] results in increased susceptibility to bisphenol A] which results in increased expression of PRG4 mRNA (PMID 35504463)
- [[the compound co-treated with Pantothenic Acid co-treated with INS protein co-treated with Dexamethasone co-treated with 1-Methyl-3-isobutylxanthine co-treated with Rosiglitazone] results in increased susceptibility to bisphenol A] which results in increased expression of PTGFR mRNA (PMID 35504463)
- [[the compound co-treated with Pantothenic Acid co-treated with INS protein co-treated with Dexamethasone co-treated with 1-Methyl-3-isobutylxanthine co-treated with Rosiglitazone] results in increased susceptibility to bisphenol A] which results in increased expression of RTL5 mRNA (PMID 35504463)
- [[the compound co-treated with Pantothenic Acid co-treated with INS protein co-treated with Dexamethasone co-treated with 1-Methyl-3-isobutylxanthine co-treated with Rosiglitazone] results in increased susceptibility to bisphenol A] which results in increased expression of RXFP2 mRNA (PMID 35504463)
- [[the compound co-treated with Pantothenic Acid co-treated with INS protein co-treated with Dexamethasone co-treated with 1-Methyl-3-isobutylxanthine co-treated with Rosiglitazone] results in increased susceptibility to bisphenol A] which results in increased expression of SCD mRNA (PMID 35504463)
- [[the compound co-treated with Pantothenic Acid co-treated with INS protein co-treated with Dexamethasone co-treated with 1-Methyl-3-isobutylxanthine co-treated with Rosiglitazone] results in increased susceptibility to bisphenol A] which results in increased expression of SELENBP1 mRNA (PMID 35504463)
- [[the compound co-treated with Pantothenic Acid co-treated with INS protein co-treated with Dexamethasone co-treated with 1-Methyl-3-isobutylxanthine co-treated with Rosiglitazone] results in increased susceptibility to bisphenol A] which results in increased expression of SFRP4 mRNA (PMID 35504463)
- [[the compound co-treated with Pantothenic Acid co-treated with INS protein co-treated with Dexamethasone co-treated with 1-Methyl-3-isobutylxanthine co-treated with Rosiglitazone] results in increased susceptibility to bisphenol A] which results in increased expression of SLC2A4 mRNA (PMID 35504463)
- [[the compound co-treated with Pantothenic Acid co-treated with INS protein co-treated with Dexamethasone co-treated with 1-Methyl-3-isobutylxanthine co-treated with Rosiglitazone] results in increased susceptibility to bisphenol A] which results in increased expression of SLC4A4 mRNA (PMID 35504463)
- [[the compound co-treated with Pantothenic Acid co-treated with INS protein co-treated with Dexamethasone co-treated with 1-Methyl-3-isobutylxanthine co-treated with Rosiglitazone] results in increased susceptibility to bisphenol A] which results in increased expression of THRSP mRNA (PMID 35504463)
- [[the compound co-treated with Pantothenic Acid co-treated with INS protein co-treated with Dexamethasone co-treated with 1-Methyl-3-isobutylxanthine co-treated with Rosiglitazone] results in increased susceptibility to bisphenol A] which results in increased expression of TPPP3 mRNA (PMID 35504463)
- [[the compound co-treated with Pantothenic Acid co-treated with INS protein co-treated with Dexamethasone co-treated with 1-Methyl-3-isobutylxanthine co-treated with Rosiglitazone] results in increased susceptibility to bisphenol A] which results in increased expression of TTC36 mRNA (PMID 35504463)
- [[the compound co-treated with Pantothenic Acid co-treated with INS protein co-treated with Dexamethasone co-treated with 1-Methyl-3-isobutylxanthine co-treated with Rosiglitazone] results in increased susceptibility to bisphenol A] which results in increased expression of TXLNB mRNA (PMID 35504463)

Effects on cell and tissue processes:
- [the compound co-treated with Pantothenic Acid co-treated with INS protein co-treated with Dexamethasone co-treated with 1-Methyl-3-isobutylxanthine co-treated with Rosiglitazone] results in increased positive regulation of fat cell differentiation, in Fetus, Intra-Abdominal Fat, Adipocytes (PMID 35504463)
- [the compound co-treated with Pantothenic Acid co-treated with INS protein co-treated with Dexamethasone co-treated with 1-Methyl-3-isobutylxanthine co-treated with Rosiglitazone] results in increased positive regulation of lipid storage, in Fetus, Intra-Abdominal Fat, Adipocytes (PMID 35504463)
- bisphenol A promotes the reaction [[the compound co-treated with Pantothenic Acid co-treated with INS protein co-treated with Dexamethasone co-treated with 1-Methyl-3-isobutylxanthine co-treated with Rosiglitazone] results in increased positive regulation of lipid storage], in Fetus, Intra-Abdominal Fat, Adipocytes (PMID 35504463)

Compound: Biotin (MeSH D001710)
